EC 4.6.1.24: ribonuclease T1 (BRENDA) (part 2 of 3)
Reaction: [RNA] containing guanosine + H2O = an [RNA fragment]-3'-guanosine-3'-phosphate + a 5'-hydroxy-ribonucleotide-3'-[RNA fragment]
Subunits in Aspergillus oryzae: monomer (primary structure, Aspergillus oryzae, 1 * 11085) [Uchida 1971, Takahashi 1982]; monomer [Kiefhaber 1990]; the secondary structure of RNase T1 includes a long alpha-helix and two beta-sheets connected by extended loop regions, structure of hydrated RNase T1 in loop-close and loop-open forms, overview [Chao 2014]; comparisons of primary enzyme structure, overview [Takahashi 2013]
Molecular weight in Aspergillus oryzae: 11085 Da (primary structure, Aspergillus oryzae, 1 * 11085) [Uchida 1971, Takahashi 1982]; 11090 Da (Aspergillus oryzae, amino acid analysis) [Uchida 1971]; 10000 Da (Neurospora crassa, RNase N4, gel filtration, SDS-PAGE) [Ito 1977]
pH optimum in Aspergillus oryzae: 4.5 (xanthosine 2',3'-cyclic phosphate) [Uchida 1971]; 7.2 (hydrolysis of guanosine 2',3'-cyclic phosphate) [Uchida 1971]; 7.5 (RNA digestion) [Uchida 1971]; 7.3 (immobilized enzyme) [Ito 1977]; 7.8 (native enzyme) [Ito 1977]; 7.5 (native enzyme) [Lee 1971]; 7.7 (insolubilized enzyme) [Lee 1971]; 6.5 [Yakovlev 2003]; 7.4 (assay at) [Dubey 2011]; 5.5 (assay at) [Beauchamp 2010]
pH range in Aspergillus oryzae: 4-8.5 [Uchida 1971]; 4-9 (4: 10% (native), 20% (immobilized) of activity maximum, 9: 32% (native), 25% (immobilized) of activity maximum, 10: immobilized enzyme, some activity, native enzyme, inactive) [Ito 1977]
Temperature optimum in Aspergillus oryzae: 43 °C (immobilized enzyme) [Ito 1977]; 45 °C (native enzyme) [Ito 1977]
Temperature range in Aspergillus oryzae: 20-55 °C (20°C: 18% of activity maximum, 55°C: 15% of activity maximum, inactive at 60°C, native enzyme) [Ito 1977]; 38-80 °C (38°C: 55% of activity maximum, 80°C: 40% of activity maximum, immobilized enzyme) [Ito 1977]
pI in Aspergillus oryzae: 3.5 (isoelectric focusing, wild-type enzyme) [Shaw 2001]; 4.2 (calculated from titration curve, wild-type enzyme) [Shaw 2001]; 4.6-4.7 (calculated from titration curve, 5K mutant) [Shaw 2001]; 4.9 (calculated from titration curve, 2K mutant) [Shaw 2001]; 4.9 (isoelectric focusing, 2K mutant) [Shaw 2001]; 5.5 (isoelectric focusing, 5K mutant) [Shaw 2001]; 6 (isoelectric focusing, 3K mutant) [Shaw 2001]; 6.9 (calculated from titration curve, 4K mutant) [Shaw 2001]; 6.9 (isoelectric focusing, 4K mutant) [Shaw 2001]; 7.1 (calculated from titration curve, 3K mutant) [Shaw 2001]
pH stability in Aspergillus oryzae: 2.2 (37°C, 22 h) [Takahashi 1966]; 7 (-20°C, several months, 4°C, several weeks, 37°C, 22 h) [Takahashi 1966]; 7.5 (25°C, 40 h) [Takahashi 1966]; 4-10 (37°C, 33 h, immobilized enzyme, highest stability at pH 7, at pH 1.0 and 10.0: about 60% of activity maximum) [Ito 1977]; 4.5 (maximal conformational stability) [Pace 1990]
Thermal stability in Aspergillus oryzae: 100 °C (10 min, pH 6) [Uchida 1971]; 100 °C (above pH 9 unstable) [Uchida 1971]; 100 °C (30 min, immobilized enzyme: 5% loss of activity, native enzyme: about 60% loss of activity) [Ito 1977]; the reversibility of the thermal denaturation is generally between 90% and 95%. Q38A and E74K mutants are slightly more stable than the wild-type enzyme. E41K, E54A and R65A mutants are less stable than the wild-type enzyme [Yakovlev 2003]
Stability in Aspergillus oryzae: Proteases, fairly resistant to proteases: carboxypeptidase A, leucine aminopeptidase, trypsin, chymotrypsin <1>, resistant to trypsin and chymotrypsin, sensitive to pepsin [Uchida 1971, Takahashi 1966]; NaCl, protects from thermal denaturation, increases transition temperature, suppresses unfolding of enzyme by a denaturant, urea, increases conformational stability [Oobatake 1979a, Oobatake 1979b, Pace 1988]; Urea, 8 M, stable [Takahashi 1966]; Immobilized enzyme, heat- and pH-stability [Ito 1977]; MgCl2 increases conformational stability [Pace 1988]; Na2HPO4 increases conformational stability [Pace 1988]; Spermine stabilizes [Walz 1990]; Conformational stability [Thomson 1989]; Guanidine hydrochloride, pH-dependence of denaturation [Pace 1990]; Urea, pH-dependence of urea denaturation [Pace 1990]; Insolubilized enzyme [Lee 1971]; the enzyme is remarkably stable at high salt concentrations [Deswarte 2001]
Storage in Aspergillus oryzae: -20°C, pH 7, several months [Takahashi 1966]; 4°C, pH 7, several weeks [Takahashi 1966]; 4°C, pH 6, insolubilized enzyme, 5 weeks [Lee 1971]
Oxidation stability in Aspergillus oryzae: Photooxidation, in presence of Methylene Blue, riboflavine or Rose Bengal inactivation [Uchida 1971]
Crystal structure in Aspergillus oryzae: Aspergillus oryzae [Takahashi 1982, Koepke 1989]; macroseeding [De Vos 2001]; two crystal forms obtained, the classic crystal form I, and the crystals of form II, obtained by repeated seeding [Deswarte 2001]; crystal structure of RNase T1-T2 (K41E/Y42F/N43R/Y45W/E46N/W59Y), hanging drop vapor diffusion method, 2.1 A resolution [Czaja 2005]; hanging drop vapor diffusion method, crystallization of RNase T1 variant RV (mutant RNase T1 K41E/Y42F/N43R/Y45W/E46N) [Czaja 2004]; RNase T1 crystal structure analysis, PDB ID 9RNT [Chao 2014]; carboxymethylated RNase T1 crystal structure analysis, PDB ID 1DET [Takahashi 2013]
Cloning in Aspergillus oryzae: expression in Epicurian coli [Jo Chitester 2002]; expression in Escherichia coli [De Vos 2001, Kumar 2001, Huyghues-Despointes 2003]; expression in Saccharomyces cerevisiae [Nonaka 2000]; overexpression in Saccharomyces cerevisiae. Characterization of an rns4/vps32 mutation in the RNase T1 expression-sensitive strain of Saccharomyces cerevisiae. The rns4 mutant is sensitive to both RNase T1 and ambient stress. In contrast to the wild-type strain in which the inactivated RNase T1-GFP fusion protein is localized at the vacuole only under cold stress or nitrogen starvation, the inactivated RNase T1-GFP fusion protein expressed in the rns4 mutant is localized at the ER and vacuole, both under normal growth conditions and upon ambient stress conditions [Unno 2005]; expression of the enzyme in Trp-auxotrophic Escherichia coli, resulting in site-specifically replacement of Trp residues with (2,7-aza)Trp [Chao 2014]; expression in Escherichia coli ATCC 23231 [Chao 2015]
Purification in Aspergillus oryzae: on porous glass affinity adsorbent [Jervis 1974]; diethylaminoethylcellulose chromatography [Fields 1971]; anion-exchange chromatography and gel filtration [Jo Chitester 2002]; ion-exchange chromatography and gel filtration [Kumar 2001]; gel filtration [Huyghues-Despointes 2003]; RNase T1 variants E46N and Y45W/E46N [Stuhalla 2004]; using a Super Q Toyopearl column and ion-exchange chromatography on a column of resource Q [Yoshida 2006]
Renaturation in Aspergillus oryzae: salts induce chain folding of disulfide-reduced and modified RNase T1 into native conformation, enzyme activity is not restored [Oobatake 1979b]; the enzyme can be reversibly unfolded and refolded by heating and high concentration of denaturants, such as urea and guanidine hydrochloride, without forming noticeable amounts of aggregates [Chao 2014]
Application in Aspergillus oryzae: medicine (RNase inhibitors appear to be promising for therapy of cancer) [Yakovlev 2007]
Names used in Aspergillus oryzae: RNase T1-R2 (mutant RNase T1 K41E/Y42F/N43R/Y45W/E46N/W59Y) [Czaja 2005]; RNase T1 RV (mutant RNase T1 K41E/Y42F/N43R/Y45W/E46N) [Czaja 2004]; Gln25-RNase T1 (two isoforms of RNase T1 exist in nature: one has Gln and the other Lys at position 25) [Hatano 2003]; RNase T1 [Stuhalla 2004, Unno 2005, Yakovlev 2007, Kim 1990, Yoshida 2006, Moors 2009, Dubey 2011, Beauchamp 2010, Chao 2014, Takahashi 2013, Herbert 2018, Chao 2015, Gerashchenko 2017, Loverix 1998]; ribonuclease T1 [Yakovlev 2007, Yoshida 2006, Gu 2006, Moors 2009, Chao 2014]

Protein in Kitasatospora aureofaciens: rnaSA (P05798) [Sevcik 2002, Makarov 2004, Trevino 2005, Schrift 2006]; studied in [Sevcik 2004, Yakovlev 2007, Alston 2008]; rnaSA (P05798) (recombinant) [Laurents 2005]
Reaction and mechanism in Kitasatospora aureofaciens: [RNA] containing guanosine + H2O = an [RNA fragment]-3'-guanosine-3'-phosphate + a 5'-hydroxy-ribonucleotide-3'-[RNA fragment] (hydrolysis of the phosphodiester bonds of single-stranded RNA at the 3'-side of guanosine nucleotides occurs with high specificity) [Sevcik 2002]
Substrates and products in Kitasatospora aureofaciens: poly(I) + H2O -> ? [Makarov 2004, Trevino 2005]
Inhibitors (-) in Kitasatospora aureofaciens: 3'-N-hydroxyurea-3'-deoxythymidine-5'-phosphate (competitive, inhibition is enhanced by nearly 10fold in presence of Zn2 in wild-type enzyme, no enhancement in mutant enzyme E54Q) [Makarov 2004]; chitosan [Yakovlev 2007]
Ki in Kitasatospora aureofaciens: 0.95 mM for 3'-N-hydroxyurea-3'-deoxythymidine-5'-phosphate (25°C, pH 6.2, wild-type enzyme) [Makarov 2004]; 1.15 mM for 3'-N-hydroxyurea-3'-deoxythymidine-5'-phosphate (25°C, pH 6.2, mutant enzyme E54Q) [Makarov 2004]; 0.000033 mM for chitosan (poly(I) substrate, measurement is performed in 10 mM Tris, pH 7.0, containing 0.14 M NaCl and 0.1 mM EDTA) [Yakovlev 2007]
KM in Kitasatospora aureofaciens: 0.151 mM for poly(I) (25°C, pH 6.2, wild-type enzyme) [Makarov 2004]; 0.32 mM for poly(I) (25°C, pH 6.2, mutant enzyme E54Q) [Makarov 2004]; 0.16 mM for poly(I) (25°C, pH 6.5, mutant enzyme D79E) [Trevino 2005]; 0.16 mM for poly(I) (25°C, pH 6.5, wild-type enzyme) [Trevino 2005]; 0.21 mM for poly(I) (25°C, pH 6.5, mutant enzyme D79N) [Trevino 2005]; 0.3 mM for poly(I) (25°C, pH 6.5, mutant enzyme D79R) [Trevino 2005]; 0.33 mM for poly(I) (25°C, pH 6.5, mutant enzyme D79K) [Trevino 2005]; 0.36 mM for poly(I) (25°C, pH 6.5, mutant enzyme D79I) [Trevino 2005]; 0.4 mM for poly(I) (25°C, pH 6.5, mutant enzyme D79W) [Trevino 2005]
kcat in Kitasatospora aureofaciens: 0.7 s-1 for poly(I) (25°C, pH 6.2, mutant enzyme E54Q) [Makarov 2004]; 189 s-1 for poly(I) (25°C, pH 6.2, wild-type enzyme) [Makarov 2004]; 220 s-1 for poly(I) (25°C, pH 6.5, mutant enzyme D79E) [Trevino 2005]; 220 s-1 for poly(I) (25°C, pH 6.5, wild-type enzyme) [Trevino 2005]; 280 s-1 for poly(I) (25°C, pH 6.5, mutant enzyme D79N) [Trevino 2005]; 410 s-1 for poly(I) (25°C, pH 6.5, mutant enzyme D79I) [Trevino 2005]; 430 s-1 for poly(I) (25°C, pH 6.5, mutant enzyme D79K) [Trevino 2005]; 460 s-1 for poly(I) (25°C, pH 6.5, mutant enzyme D79R) [Trevino 2005]; 460 s-1 for poly(I) (25°C, pH 6.5, mutant enzyme D79W) [Trevino 2005]
Variants in Kitasatospora aureofaciens: D33A (Tm-value at pH 7.0 in Mops buffer is 16 °C lower than wild-type value. The stability of the mutant enzyme is 6 kcal/mol less than wild-type RNase Sa) [Trevino 2005]; D79A (Tm-value at pH 7.0 in Mops buffer is 9.2 °C higher than wild-type value. The stability of the mutant enzyme is 3.3 kcal/mol less than wild-type RNase Sa) [Trevino 2005]; D79E (Tm-value at pH 7.0 in Mops buffer is 0.8 °C lower than wild-type value. kcat/Km is identical to wild-type value) [Trevino 2005]; D79F (Tm-value at pH 7.0 in Mops buffer is 9.9 °C higher than wild-type value) [Trevino 2005]; D79H (Tm-value at pH 7.0 in Mops buffer is 5.6 °C higher than wild-type value) [Trevino 2005]; D79I (Tm-value at pH 7.0 in Mops buffer is 9.6 °C higher than wild-type value. kcat/Km is 1.3fold lower than wild-type value) [Trevino 2005]; D79K (Tm-value at pH 7.0 in Mops buffer is 7.6 °C higher than wild-type value. kcat/Km is 1.1fold lower than wild-type value) [Trevino 2005]; D79L (Tm-value at pH 7.0 in Mops buffer is 8.7 °C higher than wild-type value) [Trevino 2005]; D79N (Tm-value at pH 7.0 in Mops buffer is 5.5 °C higher than wild-type value. kcat/Km is 1.1fold lower than wild-type value) [Trevino 2005]; D79R (Tm-value at pH 7.0 in Mops buffer is 9.0 °C higher than wild-type value. kcat/Km is 1.1fold higher than wild-type value) [Trevino 2005]; D79W (Tm-value at pH 7.0 in Mops buffer is 7.6 °C higher than wild-type value. kcat/Km is 1.2fold lower than wild-type value) [Trevino 2005]; D79Y (Tm-value at pH 7.0 in Mops buffer is 9.6 °C higher than wild-type value) [Trevino 2005]; Q94K (Tm-value at pH 7.0 in Mops buffer is 0.8 °C higher than wild-type value. Crystal structure shows that the amino group of the Lys forms a hydrogen-bonded ion pair with the carboxyl group of Asp79. The stability of the mutant is about the same as the wild-type at pH 3, where Asp79 is uncharged, but 1 kcal/mol greater than that of wild-type RNase Sa at pH 8.5, where Asp79 is charged) [Trevino 2005]; D1W (the mutant is studied in concentrated urea and GdnHCl solution with their disulfide bond broken, the results show that long-range effects in a denaturated protein can significantly effect the fluorescence properties) [Alston 2008]; T76W (the mutant is studied in concentrated urea and GdnHCl solution with their disulfide bond broken, the results show that long-range effects in a denaturated protein can significantly effect the fluorescence properties) [Alston 2008]; Y52W (the mutant is studied in concentrated urea and GdnHCl solution with their disulfide bond broken, the results show that long-range effects in a denaturated protein can significantly effect the fluorescence properties) [Alston 2008]
Variants in Kitasatospora aureofaciens: Y55W (the mutant is studied in concentrated urea and GdnHCl solution with their disulfide bond broken, the results show that long-range effects in a denaturated protein can significantly effect the fluorescence properties) [Alston 2008]; Y81W (the mutant is studied in concentrated urea and GdnHCl solution with their disulfide bond broken, the results show that long-range effects in a denaturated protein can significantly effect the fluorescence properties) [Alston 2008]
pI in Kitasatospora aureofaciens: 3.5 [Laurents 2005]
Stability in Kitasatospora aureofaciens: NaCl and low concentrations of guanidinium chloride stabilize RNase Sa, conformational stability is studied by NMR-monitored hydrogen exchange [Laurents 2005]
Crystal structure in Kitasatospora aureofaciens: hanging-drop vapor diffusion [Sevcik 2002]; structures of two crystal forms (I and II) of ribonuclease Sa2 are presented at 1.8 A and 1.5 A resolution. Vapour diffusion from a solution of 1.0% protein by weight in 0.1 M phosphate buffer at pH 7.2 and room temperature with 40% saturated ammonium sulfate as precipitant [Sevcik 2004]; mutant enzyme Q94K, hanging-drop vapor-diffusion method at 18°C [Trevino 2005]; RNase Sa-3'IMP complex [Schrift 2006]
Purification in Kitasatospora aureofaciens: ion-exchange chromatography and gel filtration [Sevcik 2002]
Application in Kitasatospora aureofaciens: medicine (RNase inhibitors appear to be promising for therapy of cancer) [Yakovlev 2007]
Names used in Kitasatospora aureofaciens: guanylate endoribonuclease [Sevcik 2002]; ribonuclease Sa2 [Sevcik 2004]; RNase Sa2 [Sevcik 2004]; Ribonuclease SA [Makarov 2004, Laurents 2005, Trevino 2005, Schrift 2006, Yakovlev 2007, Alston 2008]; RNase Sa [Makarov 2004, Trevino 2005, Schrift 2006, Yakovlev 2007, Alston 2008]

Protein in Bacillus amyloliquefaciens: studied in [Tsuji 2004, Martsev 2004, Yakovlev 2007, Spaar 2006, Yin 2006, Ulyanova 2011]; P00648 [Giraldo 2004, Roca 2007, Makarov 2008]
Natural substrates and products in Bacillus amyloliquefaciens: barnase catalyses the overall hydrolysis of single-stranded RNA preferentially at guanylyl residues, yielding new guanosine 3'-phosphate and 5'-OH ends, in a two-step process with cleavage of the RNA chain by transesterification of a 5'-phosphoester bond to form a guanosine 2',3'-cyclic phosphate terminus in the first step, followed by its hydrolysis to a 3'-phosphate product in the second independent step [Ulyanova 2011]
Substrates and products in Bacillus amyloliquefaciens: guanylyl(3',5') adenosine + H2O -> ? (shift in nucleotide conformational equilibrium contributes to increased rate of catalysis of guanylyl(3',5') adenosine 3'-monophosphate versus guanylyl(3',5') adenosine) [Giraldo 2004]; guanylyl(3',5') adenosine 3'-monophosphate + H2O -> ? (shift in nucleotide conformational equilibrium contributes to increased rate of catalysis of guanylyl(3',5') adenosine 3'-monophosphate versus guanylyl(3',5') adenosine) [Giraldo 2004]
Inhibitors (-) in Bacillus amyloliquefaciens: chitosan [Yakovlev 2007]; barstar [Spaar 2006]; barstar (a small protein of 89 amino acids, specifically inhibits barnase, barnase and barstar form a noncovalent one-to-one complex. Barstar inhibits barnase activity by sterically blocking its active site with an alpha-helix and adjacent loop. The association is stabilized by charge interaction involving the positively charged amino acid residues Lys27, Arg59, Arg83 and Arg87 of barnase and the negatively charged Asp35, Asp39 and Glu76 of barstar) [Ulyanova 2011]; no effective inhibition of barnase by RNase inhibitor YrdF [Ulyanova 2011]
Ki in Bacillus amyloliquefaciens: 0.00012 mM for chitosan (poly(I) substrate, measurement is performed in 10 mM Tris, pH 7.0, containing 0.14 M NaCl and 0.1 mM EDTA) [Yakovlev 2007]
Function in Bacillus amyloliquefaciens: comparison with binase from Bacillus pumilus, overview. Barnase expression is strictly dependent on activating Spo0A, the Spo0A protein is a multifunctional regulator that controls stress-related processes, such as sporulation, biofilm formation and cannibalism [Ulyanova 2011]; physiological function (barnase can help the population to win the competition with other bacteria for ecological niches, acting as a toxin. Toxic extracellular RNases and antitoxic barstar build an analogous system) [Ulyanova 2011]
Localisation in Bacillus amyloliquefaciens: extracellular [Spaar 2006]; extracellular (the enzyme is secreted) [Ulyanova 2011]; about 3040% of barnase can be stored inside the cells for up to 90 min in complex with inhibitor barstar [Ulyanova 2011]
Variants in Bacillus amyloliquefaciens: H102A (the secondary structure unit mutant S2354 is expressed in Escherichia coli only when His102 is substituted by alanine (H102A). The mutant S2354 102A has secondary and tertiary structures and unfolds in a cooperative manner during urea-induced unfolding experiments. S2354H102A interacts with other barnase mutants to hydrolyze RNA) [Tsuji 2004]; fusion of the antiferritin antibody VL domain to barnase results in enhanced solubility and altered pH stability [Martsev 2004]; D54A (mutant is modeled in silico for gaining insight into modulations of diffusional association behavior, which is reflected in the association rate) [Spaar 2006]; D54A/E60A (mutant is modeled in silico for gaining insight into modulations of diffusional association behavior, which is reflected in the association rate) [Spaar 2006]; E60A (mutant is modeled in silico for gaining insight into modulations of diffusional association behavior, which is reflected in the association rate) [Spaar 2006]; K27A (mutant is modeled in silico for gaining insight into modulations of diffusional association behavior, which is reflected in the association rate) [Spaar 2006]; K66A (mutant is modeled in silico for gaining insight into modulations of diffusional association behavior, which is reflected in the association rate) [Spaar 2006]; K66A/D54A (mutant is modeled in silico for gaining insight into modulations of diffusional association behavior, which is reflected in the association rate) [Spaar 2006]; R59A (mutant is modeled in silico for gaining insight into modulations of diffusional association behavior, which is reflected in the association rate) [Spaar 2006]; R83Q (mutant is modeled in silico for gaining insight into modulations of diffusional association behavior, which is reflected in the association rate) [Spaar 2006]; R87A (mutant is modeled in silico for gaining insight into modulations of diffusional association behavior, which is reflected in the association rate) [Spaar 2006]
Subunits in Bacillus amyloliquefaciens: dimer (2 * 26000, fusion protein of the antiferritin antibody VL domain and barnase, SDS-PAGE) [Martsev 2004]; monomer (1 * 12382, sequence calculation) [Ulyanova 2011]
Molecular weight in Bacillus amyloliquefaciens: 26000 Da (2 * 26000, fusion protein of the antiferritin antibody VL domain and barnase, SDS-PAGE) [Martsev 2004]; 53000 Da (fusion protein of the antiferritin antibody VL domain and barnase, gel filtration) [Martsev 2004]; 12400 Da [Yin 2006]; 12382 Da (1 * 12382, sequence calculation) [Ulyanova 2011]
pH optimum in Bacillus amyloliquefaciens: 8.5 [Ulyanova 2011]
Temperature optimum in Bacillus amyloliquefaciens: 37 °C [Ulyanova 2011]
pI in Bacillus amyloliquefaciens: 9.2 [Ulyanova 2011]
pH stability in Bacillus amyloliquefaciens: 3-9 (stbale) [Ulyanova 2011]
Crystal structure in Bacillus amyloliquefaciens: the X-ray coordinates of barnase for this study are obtained from the Protein Data Bank, PDB code 1rnb [Yin 2006]
Cloning in Bacillus amyloliquefaciens: the secondary structure unit mutant S2354 is expressed in Escherichia coli only when His102 is substituted by alanine (H102A) [Tsuji 2004]; fusion of the antiferritin antibody VL domain to barnase and expression in Escherichia coli [Martsev 2004]; genetic organization, low level expression of barnase by recombinant Bacillus subtilis strains bearing phoPR-null mutations [Ulyanova 2011]
Purification in Bacillus amyloliquefaciens: fusion protein of the antiferritin antibody VL domain and barnase [Martsev 2004]
Application in Bacillus amyloliquefaciens: medicine (RNase inhibitors appear to be promising for therapy of cancer) [Yakovlev 2007]; acquisition of male, female or bisexual sterility by transgenic plants with the help of barnase. The enzyme is useful in medical research, overview [Ulyanova 2011]
Names used in Bacillus amyloliquefaciens: barnase [Tsuji 2004, Martsev 2004, Giraldo 2004, Yakovlev 2007, Spaar 2006, Yin 2006, Roca 2007, Makarov 2008, Ulyanova 2011]; ribonuclease [Yakovlev 2007, Spaar 2006, Yin 2006, Roca 2007]; the enzyme belongs to the superfamily of microbial N1/T1 RNases [Ulyanova 2011]

References:
[Uchida 1971] Uchida, T.; Egami, F. Microbial ribonucleases with special reference to RNases T1, T2, N1, and U2 (1971), The Enzymes, 3rd Ed. (Boyer, P. D. , ed. ), 4, 205-250.
[Takahashi 1982] Takahashi, K.; Moore, S. Ribonuclease T1 (1982), The Enzymes, 3rd Ed. (Boyer, P. D. , ed. ), 15, 435-468.
[Jervis 1974] Jervis, L.; Pettit, N.M. Purification of ribonuclease T1 on porous glass affinity adsorbents (1974), J. Chromatogr., 97, 33-38.
[Fields 1971] Fields, R.; Dixon, H.B.F.; Law, G.R.; Yui, C. Purification of ribonuclease T 1 by diethylaminoethylcellulose chromatography (1971), Biochem. J., 121, 591-596.
[Oobatake 1979a] Oobatake, M.; Takahashi, S.; Ooi, T. Conformational stability of ribonuclease T1. I. Thermal denaturation and effects of salts (1979), J. Biochem., 86, 55-63.
[Oobatake 1979b] Oobatake, M.; Takahashi, S.; Ooi, T. Conformational stability of ribonuclease T1. II. Salt-induced renaturation (1979), J. Biochem., 86, 65-70.
[Takahashi 1966] Takahashi, K. The structure and function of ribonuclease T1. VII. Further investigations on amino acid composition and some other properties of ribonuclease T1 (1966), J. Biochem., 60, 239-245.
[Ito 1977] Ito, H.; Hagiwara, M.; Takahashi, K.; Ichikizaki, I. The structure and function of ribonuclease T1 XXIV. Preparation and properties of a stable water-insoluble polyacrylamide derivative of ribonuclease T1 (1977), J. Biochem., 82, 877-883.
[Koepke 1989] Koepke, J.; Maslowska, M.; Heinemann, U.; Saenger, W. Three-dimensional structure of ribonuclease T1 complexed with guanylyl-2,5-guanosine at 1.8 A resolution (1989), J. Mol. Biol., 206, 475-488.
[Pace 1988] Pace, C.N.; Grimsley, G.R. Ribonuclease T1 is stabilized by cation and anion binding (1988), Biochemistry, 27, 3242-3246.
[Walz 1990] Walz, F.G.; Kitareewan, S. Spermine stabilization of folded ribonuclease T1 (1990), J. Biol. Chem., 265, 7127-7137.
[Thomson 1989] Thomson, J.A.; Shirley, B.A.; Grimsley, G.R.; Pace, C.N. Conformational stability and mechanism of folding of ribonuclease T1 (1989), J. Biol. Chem., 264, 11614-11620.
[Kiefhaber 1990] Kiefhaber, T.; Quaas, R.; Hahn, U.; Schmid, F.X. Folding of ribonuclease T1. 1. Existence of multiple unfolded states created by proline isomerization (1990), Biochemistry, 29, 3053-3061.
[Pace 1990] Pace, C.N.; Laurents, D.V.; Thomson, J.A. pH Dependence of the urea and guanidine hydrochloride denaturation of ribonuclease A and ribonuclease T1 (1990), Biochemistry, 29, 2564-2572.
[Lee 1971] Lee, J.C. Preparation and properties of water-insoluble derivatives of ribonuclease T1 (1971), Biochim. Biophys. Acta, 235, 435-441.
[Sevcik 2002] Sevcik, J.; Lamzin, V.S.; Dauter, Z.; Wilson, K.S. Atomic resolution data reveal flexibility in the structure of RNase Sa (2002), Acta Crystallogr. Sect. D, 58, 1307-1313.
[Jo Chitester 2002] Jo Chitester, B.; Walz, F.G., Jr. Kinetic studies of guanine recognition and a phosphate group subsite on ribonuclease T1 using substitution mutants at Glu46 and Lys41 (2002), Arch. Biochem. Biophys., 406, 73-77.
[De Vos 2001] De Vos, S.; Backmann, J.; Prevost, M.; Steyaert, J.; Loris, R. Hydrophobic core manipulations in ribonuclease T1 (2001), Biochemistry, 40, 10140-10149.
[Kumar 2001] Kumar, K.; Walz, F.G., Jr. Probing functional perfection in substructures of ribonuclease T1: double combinatorial random mutagenesis involving Asn43, Asn44, and Glu46 in the guanine binding loop (2001), Biochemistry, 40, 3748-3757.
[Nonaka 2000] Nonaka, G.; Ishikawa, T.; Liu, T.T.; Nakajima, H.; Kitamoto, K. Genetic analysis of growth inhibition of yeast cells caused by expression of Aspergillus oryzae RNase T1 (2000), Biosci. Biotechnol. Biochem., 64, 2152-2158.
[Deswarte 2001] Deswarte, J.; De Vos, S.; Langhorst, U.; Steyaert, J.; Loris, R. The contribution of metal ions to the conformational stability of ribonuclease T1: crystal versus solution (2001), Eur. J. Biochem., 268, 3993-4000.
[Huyghues-Despointes 2003] Huyghues-Despointes, B.M.; Thurlkill, R.L.; Daily, M.D.; Schell, D.; Briggs, J.M.; Antosiewicz, J.M.; Pace, C.N.; Scholtz, J.M. pK values of histidine residues in ribonuclease Sa: effect of salt and net charge (2003), J. Mol. Biol., 325, 1093-1105.
[Shaw 2001] Shaw, K.L.; Grimsley, G.R.; Yakovlev, G.I.; Makarov, A.A.; Pace, C.N. The effect of net charge on the solubility, activity, and stability of ribonuclease Sa (2001), Protein Sci., 10, 1206-1215.
[Yakovlev 2003] Yakovlev, G.I.; Mitkevich, V.A.; Shaw, K.L.; Trevino, S.; Newsom, S.; Pace, C.N.; Makarov, A.A. Contribution of active site residues to the activity and thermal stability of ribonuclease Sa (2003), Protein Sci., 12, 2367-2373.
[Sevcik 2004] Sevcik, J.; Dauter, Z.; Wilson, K.S. Crystal structure reveals two alternative conformations in the active site of ribonuclease Sa2 (2004), Acta Crystallogr. Sect. D, D60, 1198-1204.
[Makarov 2004] Makarov, A.A.; Yakovlev, G.I.; Mitkevich, V.A.; Higgin, J.J.; Raines, R.T. Zinc(II)-mediated inhibition of ribonuclease Sa by an N-hydroxyurea nucleotide and its basis (2004), Biochem. Biophys. Res. Commun., 319, 152-156.
[Czaja 2005] Czaja, R.; Perbandt, M.; Betzel, C.; Hahn, U. Purine activity of RNase T1RV is further improved by substitution of Trp59 by tyrosine (2005), Biochem. Biophys. Res. Commun., 336, 882-889.
[Czaja 2004] Czaja, R.; Struhalla, M.; Hoschler, K.; Saenger, W.; Strater, N.; Hahn, U. RNase T1 variant RV cleaves single-stranded RNA after purines due to specific recognition by the Asn46 side chain amide (2004), Biochemistry, 43, 2854-2862.
[Tsuji 2004] Tsuji, T.; Yanagawa, H. Foldability, enzymic activity, and interacting ability of barnase mutants obtained by permutation of secondary structure units (2004), Biochemistry, 43, 6968-6975.
[Laurents 2005] Laurents, D.V.; Scholtz, J.M.; Rico, M.; Pace, C.N.; Bruix, M. Ribonuclease Sa conformational stability studied by NMR-monitored hydrogen exchange (2005), Biochemistry, 44, 7644-7655.
[Hatano 2003] Hatano, K.; Kojima, M.; Suzuki, E.; Tanokura, M.; Takahashi, K. Determination of the NMR structure of Gln25-ribonuclease T1 (2003), Biol. Chem., 384, 1173-1183.
[Stuhalla 2004] Stuhalla, M.; Czaja, R.; Hahn, U. Addressing the chalange of changing the specificity of RNase T1 with rational and evolutionary approaches (2004), ChemBioChem, 5, 200-205.
[Unno 2005] Unno, K.; Juvvadi, P.R.; Nakajima, H.; Shirahige, K.; Kitamoto, K. Identification and characterization of rns4/vps32 mutation in the RNase T1 expression-sensitive strain of Saccharomyces cerevisiae: Evidence for altered ambient response resulting in transportation of the secretory protein to vacuoles (2005), FEMS Yeast Res., 5, 801-812.
[Trevino 2005] Trevino, S.R.; Gokulan, K.; Newsom, S.; Thurlkill, R.L.; Shaw, K.L.; Mitkevich, V.A.; Makarov, A.A.; Sacchettini, J.C.; Scholtz, J.M.; Pace, C.N. Asp79 makes a large, unfavorable contribution to the stability of RNase Sa (2005), J. Mol. Biol., 354, 967-978.
[Schrift 2006] Schrift, G.L.; Waldron, T.T.; Timmons, M.A.; Ramaswamy, S.; Kearney, W.R.; Murphy, K.P. Molecular basis for nucleotide-binding specificity: role of the exocyclic amino group "N2" in recognition by a guanylyl-ribonuclease (2006), J. Mol. Biol., 355, 72-84.
[Martsev 2004] Martsev, S.P.; Tsybovsky, Y.I.; Stremovskiy, O.A.; Odintsov, S.G.; Balandin, T.G.; Arosio, P.; Kravchuk, Z.I.; Deyev, S.M. Fusion of the antiferritin antibody VL domain to barnase results in enhanced solubility and altered pH stability (2004), Protein Eng. Des. Sel., 17, 85-93.
[Giraldo 2004] Giraldo, J.; De Maria, L.; Wodak, S.J. Shift in nucleotide conformational equilibrium contributes to increased rate of catalysis of GpAp versus GpA in barnase (2004), Proteins, 56, 261-276.
[Yakovlev 2007] Yakovlev, G.I.; Mitkevich, V.A.; Struminskaya, N.K.; Varlamov, V.P.; Makarov, A.A. Low molecular weight chitosan is an efficient inhibitor of ribonucleases (2007), Biochem. Biophys. Res. Commun., 357, 584-588.
[Kim 1990] Kim, J.H.; Marshall, A.G. Identification and assignment of base pairs in four helical segments of Bacillus megaterium ribosomal 5S RNA and its ribonuclease T1 cleavage fragments by means of 500-MHz proton homonuclear Overhauser enhancements (1990), Biochemistry, 29, 632-640.
[Spaar 2006] Spaar, A.; Dammer, C.; Gabdoulline, R.R.; Wade, R.C.; Helms, V. Diffusional encounter of barnase and barstar (2006), Biophys. J., 90, 1913-1924.
[Alston 2008] Alston, R.W.; Lasagna, M.; Grimsley, G.R.; Scholtz, J.M.; Reinhart, G.D.; Pace, C.N. Tryptophan fluorescence reveals the presence of long-range interactions in the denatured state of ribonuclease Sa (2008), Biophys. J., 94, 2288-2296.
[Yoshida 2006] Yoshida, Y.; Tanaka, M.; Ohkuri, T.; Tanaka, Y.; Imoto, T.; Ueda, T. Analysis of internal motions of RNase T1 complexed with a productive substrate involving 15N NMR relaxation measurements (2006), J. Biochem., 140, 43-48.
[Yin 2006] Yin, J.; Bowen, D.; Southerland, W.M. Barnase thermal titration via molecular dynamics simulations: Detection of early denaturation sites (2006), J. Mol. Graph. Model., 24, 233-243.
[Gu 2006] Gu, J.; Wang, J.; Leszczynski, J. Molecular basis of the recognition process: hydrogen-bonding patterns in the guanine primary recognition site of ribonuclease T1 (2006), J. Phys. Chem. B, 110, 13590-13596.
[Roca 2007] Roca, M.; De Maria, L.; Wodak, S.J.; Moliner, V.; Tunon, I.; Giraldo, J. Coupling of the guanosine glycosidic bond conformation and the ribonucleotide cleavage reaction: implications for barnase catalysis (2007), Proteins Struct. Funct. Bioinform., 70, 415-428.
[Makarov 2008] Makarov, A.A.; Kolchinsky, A.; Ilinskaya, O.N. Binase and other microbial RNases as potential anticancer agents (2008), Bioessays, 30, 781-790.
[Moors 2009] Moors, S.L.; Jonckheer, A.; De Maeyer, M.; Engelborghs, Y.; Ceulemans, A. Tryptophan conformations associated with partial unfolding in ribonuclease T1 (2009), Biophys. J., 97, 1778-1786.
[Ulyanova 2011] Ulyanova, V.; Vershinina, V.; Ilinskaya, O. Barnase and binase: twins with distinct fates (2011), FEBS J., 278, 3633-3643.
[Dubey 2011] Dubey, S.; Kalia, Y.N. Electrically-assisted delivery of an anionic protein across intact skin: cathodal iontophoresis of biologically active ribonuclease T1 (2011), J. Control. Release, 152, 356-362.
[Beauchamp 2010] Beauchamp, D.L.; Khajehpour, M. Probing the effect of water-water interactions on enzyme activity with salt gradients: a case-study using ribonuclease t1 (2010), J. Phys. Chem. B, 114, 16918-16928.
[Chao 2014] Chao, W.C.; Shen, J.Y.; Lu, J.F.; Wang, J.S.; Yang, H.C.; Wee, K.; Lin, L.J.; Kuo, Y.C.; Yang, C.H.; Weng, S.H.; Huang, H.C.; Chen, Y.H.; Chou, P.T. Probing water environment of Trp59 in ribonuclease T1: insight of the structure-water network relationship (2014), J. Phys. Chem. B, 119, 2157-2167.
[Takahashi 2013] Takahashi, K. Structure and function studies on enzymes with a catalytic carboxyl group(s): from ribonuclease T1 to carboxyl peptidases (2013), Proc. Jpn. Acad. Ser. B Phys. Biol. Sci., 89, 201-225.
[Herbert 2018] Herbert, C.; Dzowo, Y.K.; Urban, A.; Kiggins, C.N.; Resendiz, M.J.E. Reactivity and specificity of RNase T1, RNase A, and RNase H toward oligonucleotides of RNA containing 8-oxo-7,8-dihydroguanosine (2018), Biochemistry, 57, 2971-2983 .
[Chao 2015] Chao, W.; Shen, J.; Lu, J.; Wang, J.; Yang, H.; Wee, K.; Lin, L.; Kuo, Y.; Yang, C.; Weng, S.; Huang, H.; Chen, Y.; Chou, P. Probing water environment of trp59 in ribonuclease T1 insight of the structure-water network relationship (2015), J. Phys. Chem. B, 119, 2157-2167 .
[Gerashchenko 2017] Gerashchenko, M.V.; Gladyshev, V.N. Ribonuclease selection for ribosome profiling (2017), Nucleic Acids Res., 45, e6 .
[Loverix 1998] Loverix, S.; Laus, G.; Martins, J.C.; Wyns, L.; Steyaert, J. Reconsidering the energetics of ribonuclease catalysed RNA hydrolysis (1998), Eur. J. Biochem., 257, 286-290 .